Fatty Acids, Nonesterified
Canis lupus familiaris, Comparative Toxicogenomics Database, MeSH D005230

Interactions in context:
- [MK 6892 binds to and results in increased activity of HCAR2 protein] which results in decreased abundance of Fatty Acids, Nonesterified (PMID 20184326)
